MNXR114434: protodeoxyviolaceinate,NADPH:O2 oxidoreductase

Reaction: H(+) + O2 + NADPH + protodeoxyviolaceinate = NADP(+) + protoviolaceinate + H2O
Mass and charge balanced.
Compounds:
- H(+) (MNXM1; mnx:PROTON), H, charge 1, SMILES [H+]
- O2 (MNXM735438; chebi:15379), O2, charge 0, SMILES O=O
- NADPH (MNXM738702; chebi:57783), C21H26N7O17P3, charge -4, SMILES NC(=O)C1=CN([C@@H]2O[C@H](COP(=O)([O-])OP(=O)([O-])OC[C@H]3O[C@@H](N4C=NC5=C4N=CN=C5N)[C@H](OP(=O)([O-])[O-])[C@@H]3O)[C@@H](O)[C@H]2O)C=CC1
- protodeoxyviolaceinate (MNXM97268; chebi:90907), C21H14N3O2, charge -1, SMILES O=C([O-])C1=C(C2=CNC3=C2C=CC=C3)C=C(C2=CNC3=C2C=CC=C3)N1
- NADP(+) (MNXM5; chebi:58349), C21H25N7O17P3, charge -3, SMILES NC(=O)C1=CC=C[N+]([C@@H]2O[C@H](COP(=O)([O-])OP(=O)([O-])OC[C@H]3O[C@@H](N4C=NC5=C4N=CN=C5N)[C@H](OP(=O)([O-])[O-])[C@@H]3O)[C@@H](O)[C@H]2O)=C1
- protoviolaceinate (MNXM97338; chebi:90898), C21H14N3O3, charge -1, SMILES O=C([O-])C1=C(C2=CNC3=C2C=CC=C3)C=C(C2=CNC3=C2C=C(O)C=C3)N1
- H2O (WATER; mnx:WATER), H2O, charge 0, SMILES [H]O[H]
EC numbers: 1.14.13.-; 1.14.13.217 (protodeoxyviolaceinate monooxygenase)

The same reaction in each source database:
- KEGG R11134 (protodeoxyviolaceinate,NADPH:O2 oxidoreductase): Protodeoxyviolaceinic acid + NADPH + Oxygen + H+ <=> Protoviolaceinic acid + NADP+ + H2O
- Rhea 49124: protodeoxyviolaceinate + NADPH + O2 + H(+) = protoviolaceinate + NADP(+) + H2O
- ModelSEED rxn23602 (protoviolaceinate synthase; RXN-13341.c): NADPH + O2 + H+ + protodeoxyviolaceinate = H2O + NADP + protoviolaceinate
